5beta-cholestan-3-one:NADP+ 4,5-oxidoreductase
KEGG reaction R02609

Equation:
5beta-Cholestan-3-one + NADP+ <=> Cholest-4-en-3-one + NADPH + H+

Compounds:
- NADPH (C00005, C21H30N7O17P3)
- NADP+ (C00006, C21H29N7O17P3)
- H+ (C00080, H)
- Cholest-4-en-3-one (C00599, C27H44O)
- 5beta-Cholestan-3-one (C03091, C27H46O)

Substrate-product pairs:
- NADPH / NADP+ (RC00001)
- Cholest-4-en-3-one / 5beta-Cholestan-3-one (RC00145)

Enzymes:
- Delta4-3-oxosteroid 5beta-reductase (EC 1.3.1.3)

Cross-references:
- RHEA: 11527
